Satralizumab (USAN/INN)
KEGG drug D11079
Also called: Satralizumab (genetical recombination) (JAN); satralizumab-mwge; Enspryng (TN)

Properties
Formula: C6340H9776N1684O2022S46
Exact mass: 143326.1068
Mol weight: 143414.60
Type: Peptide Monoclonal antibody
Sequence: (Heavy chain) QVQLQESGPG LVKPSETLSL TCAVSGHSIS HDHAWSWVRQ PPGEGLEWIG FISYSGITNY NPSLQGRVTI SRDNSKNTLY LQMNSLRAED TAVYYCARSL ARTTAMDYWG EGTLVTVSSA STKGPSVFPL APSSKSTSGG TAALGCLVKD YFPEPVTVSW NSGALTSGVH TFPAVLQSSG LYSLSSVVTV PSSNFGTQTY TCNVDHKPSN TKVDKTVERK SCVECPPCPA PPVAGPSVFL FPPKPKDTLM ISRTPEVTCV VVDVSQEDPE VQFNWYVDGV EVHNAKTKPR EEQFNSTFRV VSVLTVVHQD WLNGKEYKCK VSNKGLPAPI EKTISKTKGQ PREPQVYTLP PSQEEMTKNQ VSLTCLVKGF YPSDIAVEWE SNGQPENNYK TTPPMLDSDG SFFLYSKLTV DKSRWQEGNV FSCSVMHEAL HAHYTQKSLS LSP (heavy chain) QVQLQESGPG LVKPSETLSL TCAVSGHSIS HDHAWSWVRQ PPGEGLEWIG FISYSGITNY NPSLQGRVTI SRDNSKNTLY LQMNSLRAED TAVYYCARSL ARTTAMDYWG EGTLVTVSSA STKGPSVFPL APSSKSTSGG TAALGCLVKD YFPEPVTVSW NSGALTSGVH TFPAVLQSSG LYSLSSVVTV PSSNFGTQTY TCNVDHKPSN TKVDKTVERK SCVECPPCPA PPVAGPSVFL FPPKPKDTLM ISRTPEVTCV VVDVSQEDPE VQFNWYVDGV EVHNAKTKPR EEQFNSTFRV VSVLTVVHQD WLNGKEYKCK VSNKGLPAPI EKTISKTKGQ PREPQVYTLP PSQEEMTKNQ VSLTCLVKGF YPSDIAVEWE SNGQPENNYK TTPPMLDSDG SFFLYSKLTV DKSRWQEGNV FSCSVMHEAL HAHYTQKSLS LSP (Light chain) DIQMTQSPSS LSASVGDSVT ITCQASTDIS SHLNWYQQKP GKAPELLIYY GSHLLSGVPS RFSGSGSGTD FTFTISSLEA EDAATYYCGQ GNRLPYTFGQ GTKVEIERTV AAPSVFIFPP SDEQLKSGTA SVVCLLNNFY PREAKVQWKV DNALQSGNSQ ESVTEQDSKD STYSLSSTLT LSKADYEKHK VYACEVTHQG LSSPVTKSFN RGEC (light chain) DIQMTQSPSS LSASVGDSVT ITCQASTDIS SHLNWYQQKP GKAPELLIYY GSHLLSGVPS RFSGSGSGTD FTFTISSLEA EDAATYYCGQ GNRLPYTFGQ GTKVEIERTV AAPSVFIFPP SDEQLKSGTA SVVCLLNNFY PREAKVQWKV DNALQSGNSQ ESVTEQDSKD STYSLSSTLT LSKADYEKHK VYACEVTHQG LSSPVTKSFN RGEC (Disulfide bridge: H22-H96, H146-H202, H222-L214, H225-h225, H228-h228, H259-H319, H365-H423, h22-h96, h146-l202, h222-l214, h259-h319, h365-h423, L23-L88, L134-L194, l23-l88, l134-l194)

Efficacy
Anti-inflammatory, Immunosuppressant, Anti-IL-6 receptor antibody

Diseases
Neuromyelitis optica spectrum disorder (anti-AQP4 antibody positive)

Targets
IL6R (CD126)

Pathways of the targets
Cytokine-cytokine receptor interaction (hsa04060)
JAK-STAT signaling pathway (hsa04630)

Class
Immunological agent
DG02019  Interleukin inhibitor

Classification
Anatomical Therapeutic Chemical (ATC) classification > L ANTINEOPLASTIC AND IMMUNOMODULATING AGENTS > L04 IMMUNOSUPPRESSANTS > L04A IMMUNOSUPPRESSANTS > L04AC Interleukin inhibitors > L04AC19 Satralizumab
USP drug classification > Ophthalmic Agents > Ophthalmic Agents, Other > Satralizumab
Therapeutic category of drugs in Japan > 6  Agents against pathologic organisms and parasites > 63  Biological preparations > 639  Miscellaneous > 6399  Others
Drug groups > Immunological agent > DG02019  Interleukin inhibitor
Target-based classification of drugs > Signaling molecules and receptors > Cytokine receptors > Interleukin receptors > IL6R (CD126)
New drug approvals in the USA [br08319.html] > New molecular entities and new therapeutic biological products
New drug approvals in Europe [br08329.html] > European public assessment reports (EPAR) authorised medicine
New drug approvals in Japan [br08318.html] > Drugs with new active ingredients
New drug approvals in the USA, Europe and Japan [br08328.html] > Approval dates by FDA, EMA and PMDA
Pharmacogenomic biomarkers [br08341.html] > Somatic variations in targeted cancer therapies

Comment
Treatment of neuromyelitis optica (NMO) and neuromyelitis optica spectrum disorders (NMO-SD)
Therapeutic category: 6399
ATC code: L04AC19
Product: D11079<JP/US>

Cross-references
CAS: 1535963-91-7
PubChem: 375581026
» Japanese version   » Back
